EC 2.3.1.79: maltose O-acetyltransferase

Reaction catalysed:
- D-maltose + acetyl-CoA = 1-O-acetylmaltose + CoA
Comments:
- Not identical with EC 2.3.1.18.
Class: Transferases (EC 2.-.-.-) > Acyltransferases (EC 2.3.-.-) > Transferring groups other than amino-acyl groups (EC 2.3.1.-)
Rhea reactions: D-maltose + acetyl-CoA = 1-O-acetylmaltose + CoA (RHEA:10456)

Swiss-Prot proteins (2 in 2 organisms):
- Bacillus subtilis (strain 168): maa (P37515)
- Escherichia coli (strain K12): maa (P77791)
